Text mining of the figure suggests these Homo sapiens genes: FBP1, BPNT1, PAPSS2

Caption: A lithium-sensitive family of small-molecule phosphatases and the sulfate assimilation pathway. (A) The Mus Musculus family of metal-dependent/lithium-sensitive phosphomonoesterases and the consensus core motif that defines the family. (B) Schematic of the sulfate assimilation pathway intermediates. Bpnt1 and gPAPP hydrolyze the 3′ phosphate from the sulfation byproduct PAP in the cytoplasm and Golgi lumen, respectively. In mice, Papps2 encodes a dual functional enzyme with both ATP sulfurylase and APS kinase activities that synthesize PAPS from sulfate and ATP.
Paper: Role for cytoplasmic nucleotide hydrolysis in hepatic function and protein synthesis. Benjamin H. Hudson, et al. Proc Natl Acad Sci U S A. 2013 Mar 26;110(13):5040-5045. PMC3612647, Fig. 1
Pathway figure: A lithium-sensitive family of small-molecule phosphatases and the sulfate assimilation pathway
